Reaction: Dihydrolipoamide + 2-Methylbutanoyl-CoA <-> Coenzyme A + S-(2-Methylbutanoyl)-dihydrolipoamide (SABIO-RK)